Astrocytes, neurons, and microglia during brain inflammation
The Involvement of Neuroinflammation and Kynurenine Pathway in Parkinson's Disease. Anna Zinger, et al. Parkinsons Dis. 2011;2011:716859. PMC3109408, Figure 4

Model for Kynurenine pathway interactions between astrocytes, neurons, and microglia during brain inflammation. Abbreviations: TRP: tryptophan; IDO: Indoleamine 2,3-dioxygenase; KYN: kynurenine: QUIN: quinolinic acid; NMDAR: NMDA receptor; KAT: Kynurenine aminotransferase; GluT: glutamate transporter.

Candidate Homo sapiens genes, from OCR of the figure and alias matching: GRIN2D, GRIN2B, GRIN2A, GRIN2C, GRIN1, GRIN3B, TYRP1, GRIN3A, IDO1, SLC2A1
